# Serine protease HTRA1A (gene HTRA1A, UniProt Q6GMI0, HMDBP14550); also called High-temperature requirement A serine peptidase 1A, Serine protease 11

Organism: Danio rerio
EC: 3.4.21.-
Specific function: Serine protease with a variety of targets, including extracellular matrix proteins and proteoglycans. Through cleavage of proteoglycans, may release soluble FGF-glycosaminoglycan complexes that promote the range and intensity of FGF signals in the extracellular space. Regulates the availability of insulin-like growth factors (IGFs) by cleaving IGF-binding proteins. Inhibits signaling mediated by TGF-beta family members. Consequently, may regulate many physiological processes. Intracellularly, degrades TSC2, leading to the activation of TSC2 downstream targets (By similarity).
Domains: Kazal_2 (PF07648), IGFBP; (PF00219), PDZ_2 (PF13180)

## Associated metabolites
TGF-beta

## Gene Ontology
Biological process: regulation of fibroblast growth factor receptor signaling pathway
Cellular component: cytosol; extracellular region
Molecular function: serine-type endopeptidase activity; insulin-like growth factor binding

## References
PMID 23594743